# Zolpidem tartrate (JP19/USP)
KEGG drug D00706
Also called: Ambien (TN); Intermezzo (TN)

Properties
* Formula: (C19H21N3O)2. C4H6O6
* Exact mass: 764.3534
* Mol weight: 764.86

Efficacy
* Sedative-hypnotic

Diseases
* Insomnia

Pathways of the targets
* Neuroactive ligand-receptor interaction (hsa04080)
* GABAergic synapse (hsa04727)

Metabolism
* Enzyme: CYP3A4; CYP2C9, CYP1A2

Class
* Neuropsychiatric agent
* DG01836  Non-benzodiazepine sedative-hypnotics
* DG03202  Hypnotic
* DG01567  GABA-A receptor agonist
* Metabolizing enzyme substrate
* DG01892  CYP1A2 substrate
* DG01642  CYP2C9 substrate
* DG01633  CYP3A/CYP3A4 substrate
* DG02913  CYP3A4 substrate

Products
* ZOLPIDEM (ACI Healthcare USA), ZOLPIDEM (Advanced Rx of Tennessee), ZOLPIDEM (Aphena Pharma Solutions - Tennessee), ZOLPIDEM (Aphena Pharma Solutions - Tennessee), ZOLPIDEM (Aphena Pharma Solutions - Tennessee), ZOLPIDEM (Bryant Ranch Prepack), ZOLPIDEM (Bryant Ranch Prepack), ZOLPIDEM (Bryant Ranch Prepack), ZOLPIDEM (Bryant Ranch Prepack), ZOLPIDEM (Bryant Ranch Prepack), ZOLPIDEM (Bryant Ranch Prepack), ZOLPIDEM (Bryant Ranch Prepack), ZOLPIDEM (Bryant Ranch Prepack), ZOLPIDEM (Bryant Ranch Prepack), ZOLPIDEM (Bryant Ranch Prepack), ZOLPIDEM (Golden State Medical Supply), ZOLPIDEM (Proficient Rx LP), ZOLPIDEM TARTRATE (A-S Medication Solutions), ZOLPIDEM TARTRATE (A-S Medication Solutions), ZOLPIDEM TARTRATE (A-S Medication Solutions), ZOLPIDEM TARTRATE (A-S Medication Solutions), ZOLPIDEM TARTRATE (A-S Medication Solutions), ZOLPIDEM TARTRATE (A-S Medication Solutions), ZOLPIDEM TARTRATE (A-S Medication Solutions), ZOLPIDEM TARTRATE (A-S Medication Solutions), ZOLPIDEM TARTRATE (A-S Medication Solutions), ZOLPIDEM TARTRATE (Advanced Rx Pharmacy of Tennessee), ZOLPIDEM TARTRATE (Advanced Rx Pharmacy of Tennessee), ZOLPIDEM TARTRATE (Advanced Rx Pharmacy of Tennessee), ZOLPIDEM TARTRATE (Advanced Rx Pharmacy of Tennessee), ZOLPIDEM TARTRATE (Advanced Rx of Tennessee), ZOLPIDEM TARTRATE (Advanced Rx of Tennessee), ZOLPIDEM TARTRATE (Advanced Rx of Tennessee), ZOLPIDEM TARTRATE (Advanced Rx of Tennessee), ZOLPIDEM TARTRATE (Advanced Rx of Tennessee), ZOLPIDEM TARTRATE (American Health Packaging), ZOLPIDEM TARTRATE (Aphena Pharma Solutions - Tennessee), ZOLPIDEM TARTRATE (Aphena Pharma Solutions - Tennessee), ZOLPIDEM TARTRATE (Aphena Pharma Solutions - Tennessee), ZOLPIDEM TARTRATE (Aphena Pharma Solutions - Tennessee), ZOLPIDEM TARTRATE (Aphena Pharma Solutions - Tennessee), ZOLPIDEM TARTRATE (Aphena Pharma Solutions - Tennessee), ZOLPIDEM TARTRATE (Aphena Pharma Solutions - Tennessee), ZOLPIDEM TARTRATE (Aphena Pharma Solutions - Tennessee), ZOLPIDEM TARTRATE (Aphena Pharma Solutions - Tennessee), ZOLPIDEM TARTRATE (Aphena Pharma Solutions - Tennessee), ZOLPIDEM TARTRATE (Aphena Pharma Solutions - Tennessee), ZOLPIDEM TARTRATE (Asclemed USA), ZOLPIDEM TARTRATE (Asclemed USA), ZOLPIDEM TARTRATE (Asclemed USA), ZOLPIDEM TARTRATE (Asclemed USA), ZOLPIDEM TARTRATE (Aurobindo Pharma Limited), ZOLPIDEM TARTRATE (Breckenridge Pharmaceutical), ZOLPIDEM TARTRATE (Bryant Ranch Prepack), ZOLPIDEM TARTRATE (Bryant Ranch Prepack), ZOLPIDEM TARTRATE (Bryant Ranch Prepack), ZOLPIDEM TARTRATE (Bryant Ranch Prepack), ZOLPIDEM TARTRATE (Bryant Ranch Prepack), ZOLPIDEM TARTRATE (Bryant Ranch Prepack), ZOLPIDEM TARTRATE (Bryant Ranch Prepack), ZOLPIDEM TARTRATE (Bryant Ranch Prepack), ZOLPIDEM TARTRATE (Bryant Ranch Prepack), ZOLPIDEM TARTRATE (Bryant Ranch Prepack), ZOLPIDEM TARTRATE (Calvin Scott &), ZOLPIDEM TARTRATE (Cardinal Health 107), ZOLPIDEM TARTRATE (Chartwell RX), ZOLPIDEM TARTRATE (DIRECT RX), ZOLPIDEM TARTRATE (DirectRX), ZOLPIDEM TARTRATE (Direct_Rx), ZOLPIDEM TARTRATE (Golden State Medical Supply), ZOLPIDEM TARTRATE (Lake Erie Medical DBA Quality Care Products LLC), ZOLPIDEM TARTRATE (Lupin Pharmaceuticals), ZOLPIDEM TARTRATE (Lupin Pharmaceuticals), ZOLPIDEM TARTRATE (Major Pharmaceuticals), ZOLPIDEM TARTRATE (NorthStar Rx LLC), ZOLPIDEM TARTRATE (Northwind Health Company), ZOLPIDEM TARTRATE (Northwind Health Company), ZOLPIDEM TARTRATE (NuCare Pharmaceuticals), ZOLPIDEM TARTRATE (NuCare Pharmaceuticals), ZOLPIDEM TARTRATE (NuCare Pharmaceuticals), ZOLPIDEM TARTRATE (NuCare Pharmaceuticals), ZOLPIDEM TARTRATE (NuCare Pharmaceuticals), ZOLPIDEM TARTRATE (NuCare Pharmaceuticals), ZOLPIDEM TARTRATE (NuCare Pharmaceuticals), ZOLPIDEM TARTRATE (NuCare Pharmaceuticals), ZOLPIDEM TARTRATE (NuCare Pharmaceuticals), ZOLPIDEM TARTRATE (PD-Rx Pharmaceuticals), ZOLPIDEM TARTRATE (PD-Rx Pharmaceuticals), ZOLPIDEM TARTRATE (Preferred Pharmaceuticals), ZOLPIDEM TARTRATE (Preferred Pharmaceuticals), ZOLPIDEM TARTRATE (Preferred Pharmaceuticals), ZOLPIDEM TARTRATE (Preferred Pharmaceuticals), ZOLPIDEM TARTRATE (Preferred Pharmaceuticals), ZOLPIDEM TARTRATE (Proficient Rx LP), ZOLPIDEM TARTRATE (Proficient Rx LP), ZOLPIDEM TARTRATE (Proficient Rx LP), ZOLPIDEM TARTRATE (Proficient Rx LP), ZOLPIDEM TARTRATE (Proficient Rx LP), ZOLPIDEM TARTRATE (Proficient Rx LP), ZOLPIDEM TARTRATE (Proficient Rx LP), ZOLPIDEM TARTRATE (Proficient Rx LP), ZOLPIDEM TARTRATE (Quality Care Products LLC), ZOLPIDEM TARTRATE (REMEDYREPACK), ZOLPIDEM TARTRATE (REMEDYREPACK), ZOLPIDEM TARTRATE (REMEDYREPACK), ZOLPIDEM TARTRATE (ST. MARY'S MEDICAL PARK PHARMACY), ZOLPIDEM TARTRATE (ST. MARY'S MEDICAL PARK PHARMACY), ZOLPIDEM TARTRATE (Sandoz), ZOLPIDEM TARTRATE (Sandoz), ZOLPIDEM TARTRATE (Sanofi-Aventis U.S. LLC), ZOLPIDEM TARTRATE (St Marys Medical Park Pharmacy), ZOLPIDEM TARTRATE (St. Mary's Medical Park Pharmacy), ZOLPIDEM TARTRATE (Sun Pharmaceutical Industries), ZOLPIDEM TARTRATE (Teva Pharmaceuticals USA), ZOLPIDEM TARTRATE (The ACME Laboratories), ZOLPIDEM TARTRATE (Torrent Pharmaceuticals Limited), ZOLPIDEM TARTRATE SUBLINGUAL (ENDO USA)

Classification
* Anatomical Therapeutic Chemical (ATC) classification > N NERVOUS SYSTEM > N05 PSYCHOLEPTICS > N05C HYPNOTICS AND SEDATIVES > N05CF Benzodiazepine related drugs > N05CF02 Zolpidem
* USP drug classification > Sleep Disorder Agents > Sleep Promoting Agents > GABA Receptor Complexes > Zolpidem
* Therapeutic category of drugs in Japan > 1  Agents affecting nervous system and sensory organs > 11  Agents affecting central nervous system > 112  Hypnotics and sedatives, anxiolytics > 1129  Others
* Drug groups > Neuropsychiatric agent > DG01836  Non-benzodiazepine sedative-hypnotics > DG00922  Zolpidem
* Drug groups > Neuropsychiatric agent > DG03202  Hypnotic > DG00922  Zolpidem
* Drug groups > Neuropsychiatric agent > DG01567  GABA-A receptor agonist > DG00922  Zolpidem
* Drug groups > Metabolizing enzyme substrate > DG01892  CYP1A2 substrate > DG00922  Zolpidem
* Drug groups > Metabolizing enzyme substrate > DG01642  CYP2C9 substrate > DG00922  Zolpidem
* Drug groups > Metabolizing enzyme substrate > DG01633  CYP3A/CYP3A4 substrate > DG02913  CYP3A4 substrate > DG00922  Zolpidem
* Drug classes > Neuropsychiatric agent > DG03202  Hypnotic
* Target-based classification of drugs > Ion channels > Ligand-gated ion channels > GABA (ionotropic) > GABR
* Drugs listed in the Japanese Pharmacopoeia > Chemicals
* New drug approvals in Japan [br08318.html] > Drugs with new active ingredients
* Drug metabolizing enzymes and transporters [br08309.html] > Drug metabolizing enzymes

Comment
* Imidazopyridines
* Therapeutic category: 1129
* ATC code: N05CF02
* Chemical structure group: DG00922
* Product (DG00922): D00706<JP/US>

Cross-references
* CAS: 99294-93-6
* PubChem: 7847771
* ChEBI: 10126
* LigandBox: D00706
* NIKKAJI: J375.045K
